# CDX2 (caudal type homeobox 2)

Organism: Homo sapiens
Source: HTRIdb
Content: experimentally verified transcription factor binding to human genes, grouped by technique and paper

Chromatin Immunoprecipitation, PMID 18819935 (1):
DSC2

Electrophoretic Mobility Shift Assay, PMID 12559945 (1):
MUC2

Electrophoretic Mobility Shift Assay, PMID 15044625 (2):
- UGT1A10 (UDP glucuronosyltransferase family 1 member A10)
- UGT1A8 (UDP glucuronosyltransferase family 1 member A8)

Electrophoretic Mobility Shift Assay, PMID 9148757 (1):
- LCT (lactase)
